Reactions with no subsystem in a member of a kefir microbial community (part 5 of 8)
Subsystem of Blasche2021 - Metabolic cooperation and spatiotemporal niche partitioning in a kefir microbial community (BioModels MODEL2204300001), a genome-scale metabolic model of a member of a kefir microbial community. It holds 1102 reactions and 542 genes.

- CDP-1,2-dioctadecanoylglycerol + L-Serine -> CMP + H+ + Phosphatidylserine (dioctadecanoyl, n-C18:0) in the cytosol. Phosphatidylserine syntase (n-C18:0) (EC 2.7.8.8), encoded by G_PROKKA_00174.
- H+ + Phosphatidylserine (dioctadecanoyl, n-C18:0) -> CO2 + Phosphatidylethanolamine (dioctadecanoyl, n-C18:0) in the cytosol. Phosphatidylserine decarboxylase (n-C18:0) (EC 4.1.1.65), encoded by G_PROKKA_01470.
- CTP + H+ + 1,2-dioctadec-11-enoyl-sn-glycerol 3-phosphate -> CDP-1,2-dioctadec-11-enoylglycerol + Diphosphate in the cytosol. CDP-diacylglycerol synthetase (n-C18:1) (EC 2.7.7.41), encoded by G_PROKKA_00032.
- CDP-1,2-dioctadec-11-enoylglycerol + Glycerol 3-phosphate -> CMP + H+ + Phosphatidylglycerophosphate (dioctadec-11-enoyl, n-C18:1) in the cytosol. Phosphatidylglycerol synthase (n-C18:1) (EC 2.7.8.5), encoded by G_PROKKA_01363.
- H2O + Phosphatidylglycerophosphate (dioctadec-11-enoyl, n-C18:1) -> Phosphatidylglycerol (dioctadec-11-enoyl, n-C18:1) + Phosphate in the cytosol. Phosphatidylglycerol phosphate phosphatase (n-C18:1) (EC 3.1.3.27), encoded by G_PROKKA_01624.
- CDP-1,2-dioctadec-11-enoylglycerol + L-Serine -> CMP + H+ + Phosphatidylserine (dioctadec-11-enoyl, n-C18:1) in the cytosol. Phosphatidylserine syntase (n-C18:1) (EC 2.7.8.8), encoded by G_PROKKA_00174.
- H+ + Phosphatidylserine (dioctadec-11-enoyl, n-C18:1) -> CO2 + Phosphatidylethanolamine (dioctadec-11-enoyl, n-C18:1) in the cytosol. Phosphatidylserine decarboxylase (n-C18:1) (EC 4.1.1.65), encoded by G_PROKKA_01470.
- CTP + H+ + H2O -> Ammonium + UTP in the cytosol. DCTP deaminase (EC 3.5.4.13), encoded by G_PROKKA_00767.
- ATP + L-Glutamine + H2O + UTP -> ADP + CTP + L-Glutamate + 2 H+ + Phosphate in the cytosol. CTP synthase (glutamine) (EC 6.3.4.2), encoded by G_PROKKA_00563.
- CTP + 3-Deoxy-D-manno-2-octulosonate -> CMP-3-deoxy-D-manno-octulosonate + Diphosphate in the cytosol. 3-deoxy-manno-octulosonate cytidylyltransferase (EC 2.7.7.38), encoded by G_PROKKA_00191.
- CTP + H2O -> CDP + H+ + Phosphate in the cytosol. Nucleoside-triphosphatase (CTP) (EC 3.6.1.5), encoded by G_PROKKA_00458.
- CDP + Glutaredoxin (reduced) -> DCDP + Glutaredoxin (oxidized) + H2O in the cytosol. Ribonucleoside-diphosphate reductase (CDP) (glutaredoxin), encoded by G_PROKKA_00460 or G_PROKKA_01081 or G_PROKKA_01215.
- CTP + H2O -> CMP + H+ + Diphosphate in the cytosol. Nucleoside triphosphate pyrophosphorylase (ctp) (EC 3.6.1.8), encoded by G_PROKKA_00453 or G_PROKKA_01162.
- 2-Oxoglutarate + L-Valine <-> 3-Methyl-2-oxobutanoate + L-Glutamate in the cytosol. Valine transaminase (EC 2.6.1.6), encoded by G_PROKKA_00705.
- 3-Methyl-2-oxobutanoate + H2O + 5,10-Methylenetetrahydrofolate -> 2-Dehydropantoate + 5,6,7,8-Tetrahydrofolate in the cytosol. 3-methyl-2-oxobutanoate hydroxymethyltransferase (EC 2.1.2.11), encoded by G_PROKKA_01157.
- 2-Dehydropantoate + H+ + NADPH -> NADP+ + (R)-Pantoate in the cytosol. 2-dehydropantoate 2-reductase (EC 1.1.1.169), encoded by G_PROKKA_00542.
- Beta-Alanine + ATP + (R)-Pantoate -> AMP + H+ + (R)-Pantothenate + Diphosphate in the cytosol. Pantothenate synthase (EC 6.3.2.1), encoded by G_PROKKA_01156.
- ATP + (R)-Pantothenate -> D-4'-Phosphopantothenate + ADP + H+ in the cytosol. Pantothenate kinase (EC 2.7.1.33), no gene assigned.
- D-Glucose 1-phosphate + H+ + UTP -> Diphosphate + UDPglucose in the cytosol. UTP-glucose-1-phosphate uridylyltransferase (irreversible) (EC 2.7.7.9), encoded by G_PROKKA_01512.
- D-Glucose 6-phosphate + UDPglucose -> H+ + Alpha,alpha'-Trehalose 6-phosphate + UDP in the cytosol. Alpha,alpha-trehalose-phosphate synthase (UDP-forming) (EC 2.4.1.15), encoded by G_PROKKA_00771.
- H2O + Alpha,alpha'-Trehalose 6-phosphate -> Phosphate + Trehalose in the cytosol. Trehalose-phosphatase (EC 3.1.3.12), encoded by G_PROKKA_00770 or G_PROKKA_00771.
- Trehalose <-> Maltose in the cytosol. Maltose trehalose isomerase (EC 5.4.99.16), no gene assigned.
- Maltose + Maltopentaose -> D-Glucose + Maltohexaose in the cytosol. Amylomaltase (maltopentaose) (EC 2.4.1.25), no gene assigned.
- ATP + D-Glucose -> ADP + D-Glucose 6-phosphate + H+ in the cytosol. Hexokinase (D-glucose:ATP) (EC 2.7.1.2), no gene assigned.
- D-Glucose 6-phosphate <-> Beta D glucose 6 phosphate in the cytosol. Glucose 6 phosphate isomerase (EC 5.3.1.9), encoded by G_PROKKA_01513.
- Beta D glucose 6 phosphate <-> D-Fructose 6-phosphate in the cytosol. Glucose 6 phosphate isomerase (EC 5.3.1.9), no gene assigned.
- D-Fructose 6-phosphate + L-Glutamine -> D-Glucosamine 6-phosphate + L-Glutamate in the cytosol. Glutamine-fructose-6-phosphate transaminase (EC 2.6.1.16), encoded by G_PROKKA_01626.
- D-Glucosamine 1-phosphate <-> D-Glucosamine 6-phosphate in the cytosol. Phosphoglucosamine mutase (EC 5.4.2.10), encoded by G_PROKKA_00067.
- D-Glucose 6-phosphate <-> D-Fructose 6-phosphate in the cytosol. Glucose-6-phosphate isomerase (EC 5.3.1.9), encoded by G_PROKKA_01513.
- Glyceraldehyde 3-phosphate + Sedoheptulose 7-phosphate <-> D-Erythrose 4-phosphate + D-Fructose 6-phosphate in the cytosol. Transaldolase (EC 2.2.1.2), encoded by G_PROKKA_00154.
- D-Erythrose 4-phosphate + H2O + NAD+ <-> 4-Phospho-D-erythronate + 2 H+ + NADH in the cytosol. Erythrose 4-phosphate dehydrogenase (EC 1.2.1.72), encoded by G_PROKKA_00693.
- 4-Phospho-D-erythronate + NAD+ <-> H+ + NADH + 2-Oxo-3-hydroxy-4-phosphobutanoate in the cytosol. Erythronate 4-phosphate (4per) dehydrogenase (EC 1.1.1.290), encoded by G_PROKKA_01234.
- D-Erythrose 4-phosphate + D-Xylulose 5-phosphate <-> D-Fructose 6-phosphate + Glyceraldehyde 3-phosphate in the cytosol. Transketolase (EC 2.2.1.1), encoded by G_PROKKA_00092.
- Glyceraldehyde 3-phosphate + NAD+ + Phosphate <-> 3-Phospho-D-glyceroyl phosphate + H+ + NADH in the cytosol. Glyceraldehyde-3-phosphate dehydrogenase (EC 1.2.1.59), encoded by G_PROKKA_00451 or G_PROKKA_00693.
- 3-Phospho-D-glyceroyl phosphate + H+ + NADPH -> Glyceraldehyde 3-phosphate + NADP+ + Phosphate in the cytosol. Glyceraldehyde-3-phosphate dehydrogenase (NAD(P)+) (phosphorylating) (EC 1.2.1.59), encoded by G_PROKKA_00693.
- Alpha-D-Ribose 5-phosphate + D-Xylulose 5-phosphate <-> Glyceraldehyde 3-phosphate + Sedoheptulose 7-phosphate in the cytosol. Transketolase (EC 2.2.1.1), encoded by G_PROKKA_00092.
- Dihydroxyacetone phosphate <-> Glyceraldehyde 3-phosphate in the cytosol. Triose-phosphate isomerase (EC 5.3.1.1), encoded by G_PROKKA_01494.
- 3-Phospho-D-glycerate + ATP <-> 3-Phospho-D-glyceroyl phosphate + ADP in the cytosol. Phosphoglycerate kinase (EC 2.7.2.3), encoded by G_PROKKA_00099.
- D-Glucose 1-phosphate <-> D-Glucose 6-phosphate in the cytosol. Phosphoglucomutase (EC 5.4.2.5), encoded by G_PROKKA_01164.
- Maltohexaose + Phosphate <-> D-Glucose 1-phosphate + Maltopentaose in the cytosol. Maltodextrin phosphorylase (maltohexaose) (EC 2.4.1.1), no gene assigned.
- Maltopentaose + Phosphate <-> D-Glucose 1-phosphate + Maltotetraose in the cytosol. Maltodextrin phosphorylase (maltopentaose) (EC 2.4.1.1), no gene assigned.
- Alpha-D-Galactose 1-phosphate + UDPglucose <-> D-Glucose 1-phosphate + UDPgalactose in the cytosol. UDPglucose--hexose-1-phosphate uridylyltransferase (EC 2.7.7.12), no gene assigned.
- UDPglucose <-> UDPgalactose in the cytosol. UDPglucose 4-epimerase (EC 5.1.3.2), encoded by G_PROKKA_01515 or G_PROKKA_01758.
- H2O + Maltotetraose -> D-Glucose + Maltotriose in the cytosol. Maltodextrin glucosidase (maltotetraose), no gene assigned.
- H2O + Maltotriose -> D-Glucose + Maltose in the cytosol. Maltodextrin glucosidase (maltotriose) (EC 3.2.1.20), no gene assigned.
- H2O + Maltose -> 2 D-Glucose in the cytosol. Alpha glucosidase (EC 3.2.1.20), no gene assigned.
- H2O + 2 NAD+ + UDPglucose -> 3 H+ + 2 NADH + UDP-D-glucuronate in the cytosol. UDPglucose 6-dehydrogenase (EC 1.1.1.22), encoded by G_PROKKA_01163 or G_PROKKA_01514.
- L-Tryptophan + UDP-D-glucuronate <-> UDP + Tryptophanyl-beta-D-glucuronide in the cytosol. Glucuronosyltransferase (tryptophanyl), no gene assigned.
- H2O + Tryptophanyl-beta-D-glucuronide -> D-Glucuronate + H+ + L-Tryptophan in the cytosol. Beta-glucuronidase (tryptophanyl), no gene assigned.
- ATP + UDP <-> ADP + UTP in the cytosol. Nucleoside-diphosphate kinase (ATP:UDP) (EC 2.7.4.6), encoded by G_PROKKA_01213.
- H2O + UTP -> H+ + Diphosphate + UMP in the cytosol. Nucleoside triphosphate pyrophosphorylase (utp) (EC 3.6.1.8), encoded by G_PROKKA_01162.
- D-Lactate + Ubiquinone-8 -> Pyruvate + Ubiquinol-8 in the cytosol. D-lactate dehydrogenase, encoded by G_PROKKA_00753.
- C'-(3-Indolyl)-glycerol 3-phosphate -> Glyceraldehyde 3-phosphate + Indole in the cytosol. Tryptophan synthase (indoleglycerol phosphate) (EC 4.2.1.20), encoded by G_PROKKA_01249.
- Indole + L-Serine -> H2O + L-Tryptophan in the cytosol. Tryptophan synthase (indole) (EC 4.2.1.20), encoded by G_PROKKA_01247.
- Chorismate + Ammonium -> Anthranilate + H+ + H2O + Pyruvate in the cytosol. Anthranilate synthase 2 (EC 4.1.3.27), encoded by G_PROKKA_00546 and G_PROKKA_00547.
- Chorismate -> Prephenate in the cytosol. Chorismate mutase (EC 5.4.99.5), encoded by G_PROKKA_00155.
- NAD+ + Prephenate -> 3-(4-Hydroxyphenyl)pyruvate + CO2 + NADH in the cytosol. Prephenate dehydrogenase (EC 1.3.1.12), encoded by G_PROKKA_00158.
- H+ + Prephenate -> CO2 + H2O + Phenylpyruvate in the cytosol. Prephenate dehydratase (EC 4.2.1.91), encoded by G_PROKKA_00155.
- Chorismate -> 4-Hydroxybenzoate + Pyruvate in the cytosol. Chorismate pyruvate lyase (EC 4.1.3.40), encoded by G_PROKKA_00670.
- Chorismate <-> Isochorismate in the cytosol. Isochorismate synthase (EC 5.4.4.2), no gene assigned.
- Isochorismate + Succinic semialdehyde -> 2-Succinyl-6-hydroxy-2,4-cyclohexadiene-1-carboxylate + Pyruvate in the cytosol. SHCHCS, no gene assigned.
- 2-Succinyl-6-hydroxy-2,4-cyclohexadiene-1-carboxylate -> H2O + O-Succinylbenzoate in the cytosol. O-succinylbenzoate-CoA synthase (EC 4.2.1.113), no gene assigned.
- ATP + CoA + O-Succinylbenzoate -> AMP + Diphosphate + O-Succinylbenzoyl-CoA in the cytosol. O-succinylbenzoate-CoA ligase (EC 6.2.1.26), encoded by G_PROKKA_01687.
- H+ + O-Succinylbenzoyl-CoA -> 1,4-dihydroxy-2-napthoyl-CoA + H2O in the cytosol. 1,4-dihydroxy-2-napthoyl-CoA synthase, no gene assigned.
- 1,4-dihydroxy-2-napthoyl-CoA + H2O -> CoA + 1,4-Dihydroxy-2-naphthoate + H+ in the cytosol. 1,4-dihydroxy-2-napthoyl-CoA thioesterase, encoded by G_PROKKA_00880.
- NAD+ + (Hydroxymethylphenyl)succinyl-CoA <-> H+ + NADH + O-Succinylbenzoyl-CoA in the cytosol. 2-[hydroxy(phenyl)methyl]-succinyl-CoA dehydrogenase, no gene assigned.
- Chorismate + Ammonium -> 4-amino-4-deoxychorismate + H2O in the cytosol. PABB (EC 2.6.1.85), encoded by G_PROKKA_01730.
- D-Glycerate 2-phosphate <-> H2O + Phosphoenolpyruvate in the cytosol. Enolase (EC 4.2.1.11), encoded by G_PROKKA_00555.
- D-Arabinose 5-phosphate + H2O + Phosphoenolpyruvate -> 3-Deoxy-D-manno-octulosonate 8-phosphate + Phosphate in the cytosol. 3-deoxy -D-manno-octulosonic -acid 8-phosphate synthase (EC 2.5.1.55), encoded by G_PROKKA_00562.
- H2O + 3-Deoxy-D-manno-octulosonate 8-phosphate -> 3-Deoxy-D-manno-2-octulosonate + Phosphate in the cytosol. 3-deoxy-manno-octulosonate-8-phosphatase (EC 3.1.3.45), encoded by G_PROKKA_00858.
- CO2 + H2O + Phosphoenolpyruvate -> H+ + Oxaloacetate + Phosphate in the cytosol. Phosphoenolpyruvate carboxylase (EC 4.1.1.31), encoded by G_PROKKA_00001.
- ADP + H+ + Phosphoenolpyruvate -> ATP + Pyruvate in the cytosol. Pyruvate kinase (EC 2.7.1.40), encoded by G_PROKKA_01136.
- H+ + IDP + Phosphoenolpyruvate -> ITP + Pyruvate in the cytosol. Pyruvate kinase(5) (EC 2.7.1.40), no gene assigned.
- H2O + ITP -> H+ + IDP + Phosphate in the cytosol. Nucleoside-triphosphatase (ITP) (EC 3.6.1.5), encoded by G_PROKKA_00458.
- H2O + ITP -> H+ + IMP + Diphosphate in the cytosol. Nucleoside triphosphate pyrophosphorylase (itp) (EC 3.6.1.8), encoded by G_PROKKA_01162 or G_PROKKA_01803.
- H2O + IMP + NAD+ -> H+ + NADH + Xanthosine 5'-phosphate in the cytosol. IMP dehydrogenase (EC 1.1.1.205), encoded by G_PROKKA_00066.
- ATP + L-Glutamine + H2O + Xanthosine 5'-phosphate -> AMP + L-Glutamate + GMP + 2 H+ + Diphosphate in the cytosol. GMP synthase (EC 6.3.5.2), encoded by G_PROKKA_01087.
- ATP + GMP <-> ADP + GDP in the cytosol. Guanylate kinase (GMP:ATP) (EC 2.7.4.8), encoded by G_PROKKA_00786.
- O-Acetyl-L-serine + Thiosulfate -> Acetate + S-Sulfo-L-cysteine in the cytosol. CYSS2 (EC 2.5.1.47), encoded by G_PROKKA_01173.
- O-Acetyl-L-serine + Thiosulfate -> Acetate + S-Sulfo-L-cysteine in the cytosol. O-acetyl-L-serine sulfhydrylase (EC 2.5.1.47), encoded by G_PROKKA_01173.
- H2O + Pyridoxal 5'-phosphate -> Phosphate + Pyridoxal in the cytosol. Pyridoxal 5-phosphate phosphatase (EC 3.1.3.74), encoded by G_PROKKA_00010.
- ATP + Pyridoxal -> ADP + H+ + Pyridoxal 5'-phosphate in the cytosol. Pyridoxal kinase (EC 2.7.1.35), no gene assigned.
- H2O + Pyridoxine 5'-phosphate -> Phosphate + Pyridoxine in the cytosol. Pyridoxine 5-phosphate phosphatase (EC 3.1.3.74), encoded by G_PROKKA_00010.
- O2 + Pyridoxine -> Hydrogen peroxide + Pyridoxal in the cytosol. Pyridoxine oxidase (EC 1.4.3.5), encoded by G_PROKKA_00068.
- ATP + Dehydroglycine + 1-deoxy-D-xylulose 5-phosphate + H+ + IscS with bound sulfur + NADPH -> 4-Methyl-5-(2-phosphoethyl)-thiazole + AMP + CO2 + 2 H2O + IscS sulfur acceptor protein + NADP+ + Diphosphate in the cytosol. Thiazole phosphate synthesis, encoded by G_PROKKA_00137 or G_PROKKA_01961 or (G_PROKKA_00137 and G_PROKKA_00196).
- H2O + O-Succinyl-L-homoserine -> 2-Oxobutanoate + H+ + Ammonium + Succinate in the cytosol. O succinylhomoserine lyase  elimination   reversible (EC 4.2.99.9), encoded by G_PROKKA_01870.
- 2-Oxobutanoate + CoA -> Formate + Propanoyl-CoA in the cytosol. 2-Oxobutanoate formate lyase (EC 2.3.1.54), encoded by G_PROKKA_02231.
- H+ + NADPH + Succinyl-CoA <-> CoA + NADP+ + Succinic semialdehyde in the cytosol. Succinyl-coA reductase (NADPH) (EC 1.2.1.76), encoded by G_PROKKA_00804.
- H2O + NAD+ + Succinic semialdehyde -> 2 H+ + NADH + Succinate in the cytosol. Succinate-semialdehyde dehydrogenase (NAD) (EC 1.2.1.24), encoded by G_PROKKA_00804.
- H2O + NADP+ + Succinic semialdehyde -> 2 H+ + NADPH + Succinate in the cytosol. Succinate-semialdehyde dehydrogenase (NADP) (EC 1.2.1.79), encoded by G_PROKKA_00804.
- Fumarate + Toluene <-> Benzylsuccinate in the cytosol. Benzylsuccinate synthase (EC 4.1.99.11), no gene assigned.
- FADH2 + Fumarate -> FAD + Succinate in the cytosol. Succinate dehydrogenase (EC 1.3.5.1), encoded by (G_PROKKA_01503 and G_PROKKA_01505 and G_PROKKA_01506) or (G_PROKKA_01503 and G_PROKKA_01504 and G_PROKKA_01505 and G_PROKKA_01506).
- H+ + Indolepyruvate <-> CO2 + Indole 3 acetaldehyde in the cytosol. Indole 3 pyruvate decarboxylase (EC 4.1.1.74), no gene assigned.
- H2O + O-Phospho-L-serine -> Phosphate + L-Serine in the cytosol. Phosphoserine phosphatase (L-serine) (EC 3.1.3.3), encoded by G_PROKKA_00602 or G_PROKKA_02004.
- NADP+ + L-Serine <-> 2-Aminomalonate semialdehyde + H+ + NADPH in the cytosol. L-serine dehydrogenase (EC 1.1.1.276), encoded by G_PROKKA_00781 or G_PROKKA_01246.
- NADP+ + D-Serine <-> 2-Aminomalonate semialdehyde + H+ + NADPH in the cytosol. D-serine dehydrogenase, encoded by G_PROKKA_01246.
- L-Serine -> H+ + Pyruvate + Ammonia in the cytosol. SER AL (EC 4.3.1.19), encoded by G_PROKKA_00709.
- ATP + H+ + L-Serine <-> Diphosphate + L-seryl-AMP in the cytosol. (L-seryl)adenylate synthase, no gene assigned.
- 3 (2,3-Dihydroxybenzoyl)adenylate + 3 L-seryl-AMP -> 6 AMP + Enterochelin + 6 H+ in the cytosol. Enterochelin synthase, no gene assigned.
- L-Serine -> Ammonium + Pyruvate in the cytosol. L-serine deaminase (EC 4.3.1.19), encoded by G_PROKKA_00709 or G_PROKKA_01378.
- H2O + L-Histidinol phosphate -> L-Histidinol + Phosphate in the cytosol. Histidinol-phosphatase (EC 3.1.3.15), no gene assigned.
- H2O + L-Histidinol + 2 NAD+ -> 3 H+ + L-Histidine + 2 NADH in the cytosol. Histidinol dehydrogenase (EC 1.1.1.23), encoded by G_PROKKA_01000.
- H2O + Nicotinate D-ribonucleotide -> Phosphate + Nicotinate D-ribonucleoside in the cytosol. 5'-nucleotidase (EC 3.1.3.5), no gene assigned.
- ATP + Nicotinate D-ribonucleoside -> ADP + H+ + Nicotinate D-ribonucleotide in the cytosol. Nicotinate D-ribonucleotide synthase (ATP) (EC 2.7.1.173), encoded by G_PROKKA_01345 or G_PROKKA_01510.
- (S)-Dihydroorotate + Menaquinone 8 -> Menaquinol 8 + Orotate in the cytosol. Dihydroorotic acid (menaquinone-8), encoded by G_PROKKA_00124.
- Orotidine 5'-phosphate + Diphosphate <-> Orotate + 5-Phospho-alpha-D-ribose 1-diphosphate in the cytosol. Orotate phosphoribosyltransferase (EC 2.4.2.10), encoded by G_PROKKA_00634.
- ATP + 5-Phospho-alpha-D-ribose 1-diphosphate -> Diphosphate + 1-(5-Phosphoribosyl)-ATP in the cytosol. ATP phosphoribosyltransferase (EC 2.4.2.17), encoded by G_PROKKA_00998.
- H2O + 1-(5-Phosphoribosyl)-ATP -> H+ + Diphosphate + 1-(5-Phosphoribosyl)-AMP in the cytosol. Phosphoribosyl-ATP pyrophosphatase (EC 3.6.1.31), no gene assigned.
- H2O + 1-(5-Phosphoribosyl)-AMP -> 1-(5-Phosphoribosyl)-5-[(5-phosphoribosylamino)methylideneamino]imidazole-4-carboxamide in the cytosol. Phosphoribosyl-AMP cyclohydrolase (EC 3.5.4.19), encoded by G_PROKKA_01838.
- 1-(5-Phosphoribosyl)-5-[(5-phosphoribosylamino)methylideneamino]imidazole-4-carboxamide <-> 5-[(5-phospho-1-deoxyribulos-1-ylamino)methylideneamino]-1-(5-phosphoribosyl)imidazole-4-carboxamide in the cytosol. 1-(5-phosphoribosyl)-5-[(5-phosphoribosylamino)methylideneamino)imidazole-4-carboxamide isomerase (EC 5.3.1.16), encoded by G_PROKKA_01586.
- L-Glutamine + 5-[(5-phospho-1-deoxyribulos-1-ylamino)methylideneamino]-1-(5-phosphoribosyl)imidazole-4-carboxamide -> 5-Amino-1-(5-Phospho-D-ribosyl)imidazole-4-carboxamide + D-erythro-1-(Imidazol-4-yl)glycerol 3-phosphate + L-Glutamate + H+ in the cytosol. Imidazole-glycerol-3-phosphate synthase (EC 4.1.3.-), encoded by G_PROKKA_01428 and G_PROKKA_01608.
- D-erythro-1-(Imidazol-4-yl)glycerol 3-phosphate -> H2O + 3-(Imidazol-4-yl)-2-oxopropyl phosphate in the cytosol. Imidazoleglycerol-phosphate dehydratase (EC 4.2.1.19), encoded by G_PROKKA_01078.
- L-Glutamine + H2O + 5-Phospho-alpha-D-ribose 1-diphosphate -> L-Glutamate + Diphosphate + 5-Phospho-beta-D-ribosylamine in the cytosol. Glutamine phosphoribosyldiphosphate amidotransferase (EC 2.4.2.14), encoded by G_PROKKA_00126.
- Guanine + 5-Phospho-alpha-D-ribose 1-diphosphate -> GMP + Diphosphate in the cytosol. Guanine phosphoribosyltransferase (EC 2.4.2.8), encoded by G_PROKKA_00153 or G_PROKKA_00232.
- ATP + H2O + Nicotinate + 5-Phospho-alpha-D-ribose 1-diphosphate -> ADP + Nicotinate D-ribonucleotide + Phosphate + Diphosphate in the cytosol. Nicotinic acid mononucleotide pyrophosphorylase (EC 6.3.4.21), encoded by G_PROKKA_00803.
- H+ + Nicotinamide + 5-Phospho-alpha-D-ribose 1-diphosphate -> NMN + Diphosphate in the cytosol. NMN synthetase (EC 2.4.2.12), encoded by G_PROKKA_01499.
- ATP + H+ + NMN -> NAD+ + Diphosphate in the cytosol. Nicotinamide-nucleotide adenylyltransferase (EC 2.7.7.18), encoded by G_PROKKA_01306 or G_PROKKA_01500 or G_PROKKA_01972.
- H2O + NMN -> Phosphate + N Ribosylnicotinamide C11H15N2O5 in the cytosol. Nicotinamide ribonucleotide phosphohydrolase (EC 3.1.3.5), encoded by G_PROKKA_01345 or G_PROKKA_01510.
- Phosphate + N Ribosylnicotinamide C11H15N2O5 <-> H+ + Nicotinamide + Alpha-D-Ribose 1-phosphate in the cytosol. Purine nucleoside phosphorylase (EC 2.4.2.1), no gene assigned.
- Alpha-D-Ribose 1-phosphate <-> Alpha-D-Ribose 5-phosphate in the cytosol. Phosphopentomutase (EC 5.4.2, 5.4.2.2, 5.4.2.7), encoded by G_PROKKA_01164.
- ATP + Alpha-D-Ribose 5-phosphate <-> AMP + H+ + 5-Phospho-alpha-D-ribose 1-diphosphate in the cytosol. Phosphoribosylpyrophosphate synthetase (EC 2.7.6.1), encoded by G_PROKKA_01808.
- 5-Phospho-alpha-D-ribose 1-diphosphate + Uracil -> Diphosphate + UMP in the cytosol. Uracil phosphoribosyltransferase (EC 2.4.2.9), encoded by G_PROKKA_02046.
- Alpha-D-Ribose 5-phosphate <-> D-Ribulose 5-phosphate in the cytosol. Ribose-5-phosphate isomerase (EC 5.3.1.6), encoded by G_PROKKA_00708.
- D-Ribulose 5-phosphate <-> D-Arabinose 5-phosphate in the cytosol. Arabinose-5-phosphate isomerase (EC 5.3.1.13), encoded by G_PROKKA_00859.
- D-Ribulose 5-phosphate -> 3,4-dihydroxy-2-butanone 4-phosphate + Formate + H+ in the cytosol. 3,4-Dihydroxy-2-butanone-4-phosphate synthase (EC 4.1.99.12), encoded by G_PROKKA_01008 or G_PROKKA_01385 or G_PROKKA_02176.
- 4-(1-D-Ribitylamino)-5-aminouracil + 3,4-dihydroxy-2-butanone 4-phosphate -> 6,7-Dimethyl-8-(1-D-ribityl)lumazine + 2 H2O + Phosphate in the cytosol. Riboflavin synthase (EC 2.5.1.78), encoded by G_PROKKA_01621.
- 2 6,7-Dimethyl-8-(1-D-ribityl)lumazine -> 4-(1-D-Ribitylamino)-5-aminouracil + Riboflavin in the cytosol. Riboflavin synthase (EC 2.5.1.9), encoded by G_PROKKA_01100.
- H+ + NADPH + Riboflavin -> NADP+ + Reduced riboflavin in the cytosol. Flavin reductase (EC 1.5.1.41), encoded by G_PROKKA_01788.
- 2 Fe(III)hydroxamate + Reduced riboflavin -> 2 Fe2+ + 2 Fe(III)hydoxamate, unloaded + 2 H+ + Riboflavin in the cytosol. Fe(III)hydroxamate reductase, no gene assigned.
- FADH2 + 2 Fe2+ + 2 IscS with bound sulfur + IscU with bound [2Fe-2S] cluster -> FAD + 6 H+ + 2 IscS sulfur acceptor protein + IscU with two bound [2Fe-2S] clusters in the cytosol. ISC [2Fe-2S] Synthesis II, encoded by G_PROKKA_00137 and G_PROKKA_00138.
- FADH2 + 2 H+ + IscU with two bound [2Fe-2S] clusters -> FAD + IscU with bound [4Fe-4S] cluster in the cytosol. ISC [4Fe-4S] Reduction, encoded by G_PROKKA_00138.
- 4 H+ + IscU with bound [4Fe-4S] cluster -> [4Fe-4S] iron-sulfur cluster + IscU scaffold protein in the cytosol. ISC [4Fe-4S] Transfer, encoded by G_PROKKA_00138 and G_PROKKA_00139.
- H+ + NADH + Riboflavin -> NAD+ + Reduced riboflavin in the cytosol. Flavin reductase (NAD) (EC 1.5.1.41), encoded by G_PROKKA_01788.
- 2 Fe-enterobactin + Reduced riboflavin -> 2 Enterochelin + 2 Fe2+ + 2 H+ + Riboflavin in the cytosol. Fe-enterobactin reduction (Fe(III)-unloading), no gene assigned.
- ATP + Riboflavin -> ADP + FMN + H+ in the cytosol. Riboflavin kinase (EC 2.7.1.26), encoded by G_PROKKA_01061.
- ATP + FMN + H+ -> FAD + Diphosphate in the cytosol. FMN adenylyltransferase (EC 2.7.7.2), encoded by G_PROKKA_01061.
- FMN + H+ + NADH -> Reduced FMN + NAD+ in the cytosol. FMN reductase (EC 1.5.1.42), encoded by G_PROKKA_00651 or G_PROKKA_01937.
- Reduced FMN + Isethionic acid + O2 -> FMN + Glycolaldehyde + H+ + H2O + Sulfite in the cytosol. FMNH2-dependent monooxygenase (EC 1.14.14.5), encoded by G_PROKKA_01939.
- FMN + H+ + NADPH -> Reduced FMN + NADP+ in the cytosol. FMN reductase (EC 1.5.1.39), encoded by G_PROKKA_01937.
- Reduced FMN + Methanesulfonate + O2 -> Formaldehyde + FMN + H+ + H2O + Sulfite in the cytosol. FMNH2-dependent monooxygenase (methanesulfonate) (EC 1.14.14.5), encoded by G_PROKKA_01939.
- FMN + H+ + NADPH -> NADP+ + Flavin mononucleotide reduced in the cytosol. FMN reductase  NADPH dependent, encoded by G_PROKKA_00383.
- O2 + Ethanesulfonate + Flavin mononucleotide reduced -> Acetaldehyde + FMN + H+ + H2O + Sulfite in the cytosol. FMN dependent monooxygenase  ethanesulfonate, encoded by G_PROKKA_01939.
- Acetaldehyde + H+ + NADH -> Ethanol + NAD+ in the cytosol. Alcohol dehydrogenase  reverse rxn  acetaldehyde   ethanol (EC 1.1.1.71), encoded by G_PROKKA_02120.
- Ethanol + NAD+ <-> Acetaldehyde + H+ + NADH in the cytosol. Alcohol dehydrogenase (ethanol) (EC 1.1.1.71), encoded by G_PROKKA_00755 or G_PROKKA_01629 or G_PROKKA_02120.
- Ethanol + NADP+ <-> Acetaldehyde + H+ + NADPH in the cytosol. Alcohol dehydrogenase (ethanol, NADP) (EC 1.1.1.1, 1.1.1.184, 1.1.1.2), encoded by G_PROKKA_00769.
- Acetaldehyde + H2O + NAD+ -> Acetate + 2 H+ + NADH in the cytosol. Aldehyde dehydrogenase (acetaldehyde, NAD) (EC 1.2.1.5), encoded by G_PROKKA_00759.
- Acetaldehyde + H2O + NADP+ -> Acetate + 2 H+ + NADPH in the cytosol. Aldehyde dehydrogenase (acetaldehyde, NADP) (EC 1.2.1.5), encoded by G_PROKKA_00759.
- Methanesulfonate + O2 + Flavin mononucleotide reduced -> Formaldehyde + FMN + H+ + H2O + Sulfite in the cytosol. FmnRD dependent monooxygenase  methanesulfonate, encoded by G_PROKKA_01939.
- O2 + Butanesulfonate + Flavin mononucleotide reduced -> Butanal + FMN + H+ + H2O + Sulfite in the cytosol. FMN dependent monooxygenase  butanesulfonate, encoded by G_PROKKA_01939.
- NAD+ + Butanol <-> Butanal + H+ + NADH in the cytosol. Alcohol dehydrogenase (butanol) (EC 1.1.1, 1.1.1.-), encoded by G_PROKKA_00755.
- O2 + Flavin mononucleotide reduced + Hexanesulfonate -> FMN + H+ + H2O + Sulfite + Hexanal in the cytosol. FMN dependent monooxygenase  hexanesulfonate, encoded by G_PROKKA_01939.
- H2O + NAD+ + Hexanal -> 2 H+ + Hexanoate (n-C6:0) + NADH in the cytosol. Aldehyde dehydrogenase  hexanal  NAD (EC 1.2.1.3, 1.2.1.36, 1.2.1.48), no gene assigned.
- O2 + Taurine + Flavin mononucleotide reduced -> FMN + H+ + H2O + Sulfite + Aminoacetaldehyde in the cytosol. FMN dependent monooxygenase  taurine, encoded by G_PROKKA_01939.
- H2O + NAD+ + Aminoacetaldehyde -> Glycine + H+ + NADH in the cytosol. Aldehyde dehydrogenase  aminoacetaldehyde  NAD, no gene assigned.
- O2 + Flavin mononucleotide reduced + Sulfoacetate -> FMN + Glyoxylate + H+ + H2O + Sulfite in the cytosol. FMN dependent monooxygenase  sulfoacetate, encoded by G_PROKKA_01939.
- O2 + Flavin mononucleotide reduced + Isethionate -> FMN + Glycolaldehyde + H+ + H2O + Sulfite in the cytosol. FMN dependent monooxygenase  isethionate, encoded by G_PROKKA_01939.
- Ethanesulfonate + Reduced FMN + O2 -> Acetaldehyde + FMN + H+ + H2O + Sulfite in the cytosol. FMNH2-dependent monooxygenase (ethanesulfonate), encoded by G_PROKKA_01939.
- Butanesulfonate + Reduced FMN + O2 -> Butanal + FMN + H+ + H2O + Sulfite in the cytosol. FMNH2-dependent monooxygenase (butanesulfonate) (EC 1.14.14.5), encoded by G_PROKKA_01939.
- Reduced FMN + O2 + Sulfoacetate -> FMN + Glyoxylate + H+ + H2O + Sulfite in the cytosol. FMNH2-dependent monooxygenase (sulfoacetate), encoded by G_PROKKA_01939.
- Reduced FMN + O2 + Taurine -> Aminoacetaldehyde + FMN + H+ + H2O + Sulfite in the cytosol. FMNH2 dependent monooxygenase, encoded by G_PROKKA_01939.
- Reduced FMN + NADP+ -> FMN + H+ + NADPH in the cytosol. NAD(P)H-flavin oxidoreductase (EC 1.5.1.39), encoded by G_PROKKA_01937.